cdc25d (ZFIN:ZDB-GENE-090313-74)
Organism: Danio rerio
Type: Gene Ontology causal activity model

Annotated activities:
- cdc25d acts causally upstream of or within regulation of G2/M transition of mitotic cell cycle [mutant phenotype: PMID 22986406]
- cdc25d has phosphoprotein phosphatase activity [direct assay: PMID 17969147]